Reaction: UDP-N-acetyl-alpha-D-mannosamine + UDP-N-acetyl-alpha-D-glucosamine + 45 D-alanine + 45 ATP + 45 CDP-glycerol + 45 H2O = UDP + 45 CMP + UMP + 45 diphosphate + gtca2-45_BS + 45 AMP
Not balanced or not checked.

The same reaction in each source database:
- ModelSEED: 45 H2O + 45 ATP + UDP-N-acetylglucosamine + 45 D-Alanine + 45 CDPglycerol + UDP-N-acetyl-D-mannosamine = 45 PPi + UDP + 45 AMP + 45 CMP + 91 H+ + UMP + gtca2-45_BS

Names: TECA2S45; glycerol teichoic acid (n=45), unlinked, D-ala substituted

Source identifiers: ModelSEED rxn05262
MetaNetX MNXR144550
